Spermidine biosynthesis in Shigella boydii serotype 18 (strain CDC 3083-94 / BS512)

Class: Amine and polyamine biosynthesis

Sub-pathway: spermidine from putrescine
Step 1 of 1: Polyamine aminopropyltransferase, gene speE (SbBS512_E0114), UniProt B2U2X0, EC 2.5.1.16
  S-adenosyl 3-(methylsulfanyl)propylamine + putrescine = S-methyl-5'-thioadenosine + spermidine + H(+) [RHEA:12721]
  Location: Cytoplasm
  Function: Catalyzes the irreversible transfer of a propylamine group from the amino donor S-adenosylmethioninamine (decarboxy-AdoMet) to putrescine (1,4-diaminobutane) to yield spermidine.
  Evidence for the pathway: by sequence model
